EC 3.2.1.21: beta-glucosidase (BRENDA) (part 5 of 32)
Reaction: Hydrolysis of terminal, non-reducing beta-D-glucosyl residues with release of beta-D-glucose

Protein in Zea mays: studied in [Feldwisch 1994, Han 2008, Cicek 2000]; GLU1 (P49235) [Verdoucq 2004, Yu 2009, Dopitova 2008, Verdoucq 2003]
Reaction and mechanism in Zea mays: celloheptaose + 6 H2O = 7 beta-D-glucose (substrate binding mode and structure) [Verdoucq 2004]
Natural substrates and products in Zea mays: 2-O-beta-D-glucopyranosyl-4-hydroxy-7-methoxy-1,4-benzoxazin-3-one + H2O -> 2,4-dihydroxy-7-methoxy-2H-1,4-benzoxazin-3(4H)-one + beta-D-glucose [Verdoucq 2004]
Substrates and products in Zea mays: 4-nitrophenyl alpha-L-arabinofuranoside + H2O -> 4-nitrophenol + alpha-L-arabinofuranose (low activity) [Feldwisch 1994]; 4-nitrophenyl beta-D-galactoside + H2O -> 4-nitrophenol + beta-D-galactose (low activity) [Feldwisch 1994]; 4-nitrophenyl beta-D-glucopyranoside + H2O -> 4-nitrophenol + D-glucopyranose (relatively specific for aryl-beta-D-linked glucopyranoside substrates) [Feldwisch 1994]; 2-O-beta-D-glucopyranosyl-4-hydroxy-7-methoxy-1,4-benzoxazin-3-one + H2O -> 2,4-dihydroxy-7-methoxy-2H-1,4-benzoxazin-3(4H)-one + beta-D-glucose (i.e. DIMBOA-glucoside) [Verdoucq 2004]; Glu1 shows broad substrate specificity in vitro [Verdoucq 2004]; 4-nitrophenyl beta-D-glucopyranoside + H2O -> 4-nitrophenol + beta-D-glucose [Han 2008, Cicek 2000, Verdoucq 2003]; cellobiose + H2O -> 2 beta-D-glucose [Han 2008]; salicin + H2O -> beta-D-glucose + 2-(hydroxymethyl)phenol [Han 2008]; 4-methylumbelliferyl-beta-D-glucoside + H2O -> 4-methylumbelliferone + beta-D-glucose [Dopitova 2008]; 4-nitrophenyl beta-D-glucopyranoside + H2O -> 4-nitrophenol + D-glucopyranose [Dopitova 2008]; 2-nitrophenyl beta-D-glucopyranoside + H2O -> 2-nitrophenol + beta-D-glucose [Cicek 2000, Verdoucq 2003]; dhurrin + H2O -> (2S)-hydroxy(4-hydroxyphenyl)ethanenitrile + beta-D-glucose [Cicek 2000, Verdoucq 2003]; 4-methylumbelliferyl beta-D-glucopyranoside + H2O -> 4-methylumbelliferone + beta-D-glucose [Verdoucq 2003]
Metals and ions in Zea mays: 2-mercaptoethanol (activates) [Han 2008]; Ca2+ (activates) [Han 2008]; K+ (activates) [Han 2008]; Mg2+ (activates) [Han 2008]; no effects by EDTA and NaCl [Han 2008]
Inhibitors (-) in Zea mays: 1-naphthylacetic acid (competitive inhibition, Ki: 0.43 mM) [Feldwisch 1994]; beta-D-glucose (competitive inhibition, Ki: 148 mM) [Feldwisch 1994]; D-glucono-1,5-lactone (competitive inhibition, Ki: 0.84 mM) [Feldwisch 1994]; indole-3-acetic acid (competitive inhibition, Ki: 1.14 mM) [Feldwisch 1994]; cyclic glucotetrazole (mimics the 4H3 transition state intermediate) [Verdoucq 2004]; Ag+ [Han 2008]; cellobiose (competitive versus substrate salicin) [Han 2008]; Cu2+ [Han 2008]; D-glucose (competitive versus substrate 4-nitrophenyl-beta-D-glucopyranoside) [Han 2008]; Hg2+ [Han 2008]; Dhurrin (competitive inhibitor) [Verdoucq 2003]
KM in Zea mays: 0.65 mM for 4-nitrophenyl-beta-D-glucopyranoside [Feldwisch 1994]; 2.3 mM for 4-nitrophenyl-beta-D-glucopyranoside (pH 4.5, 37°C) [Han 2008]; 4.6 mM for cellobiose (pH 4.5, 37°C) [Han 2008]; 9.3 mM for Salicin (pH 4.5, 37°C) [Han 2008]; 0.045 mM for 4-nitrophenyl-beta-D-glucoside (mutant F193A) [Dopitova 2008]; 0.12 mM for 4-methylumbelliferyl-beta-D-glucoside (mutant F193A) [Dopitova 2008]; 0.148 mM for 4-methylumbelliferyl-beta-D-glucoside (wild-type) [Dopitova 2008]; 0.164 mM for 4-methylumbelliferyl-beta-D-glucoside (mutant F461L) [Dopitova 2008]; 0.65 mM for 4-nitrophenyl-beta-D-glucoside (mutant F461L) [Dopitova 2008]; 0.68 mM for 4-nitrophenyl-beta-D-glucoside (wild-type) [Dopitova 2008]; 1.51 mM for 4-methylumbelliferyl-beta-D-glucoside (mutant F200K) [Dopitova 2008]; 1.73 mM for 4-methylumbelliferyl-beta-D-glucoside (mutant W373K) [Dopitova 2008]; 2.1 mM for 4-nitrophenyl-beta-D-glucoside (mutant W373K) [Dopitova 2008]; 3.5 mM for 4-nitrophenyl-beta-D-glucoside (mutant F200K) [Dopitova 2008]; 0.04 mM for Dhurrin (pH 5.8, 37°C, mutant Chim23 (chimeric construct: parental Sorghum Dhr1 with exchanged domain 492-508 of Zea mays)) [Cicek 2000]; 0.09 mM for Dhurrin (pH 5.8, 37°C, mutant Chim21 (chimeric construct: parental Zea mays Glu1 with exchanged domain 466-473 of Sorghum Dhr1)) [Cicek 2000]; 0.1 mM for Dhurrin (pH 5.8, 37°C, mutant Chim16 (chimeric construct: parental Zea mays Glu1 with exchanged domain 466-495 of Sorghum Dhr1)) [Cicek 2000]; 0.12 mM for Dhurrin (pH 5.8, 37°C, mutant Chim39 (chimeric construct: parental Sorghum Dhr1 with exchanged domain 466-492 of Zea mays)) [Cicek 2000]; 0.15 mM for Dhurrin (pH 5.8, 37°C, mutant Chim17 (chimeric construct: parental Sorghum Dhr1 with exchanged domain 462-508 of Zea mays)) [Cicek 2000]; 0.18 mM for Dhurrin (pH 5.8, 37°C, mutant Chim22 (chimeric construct: parental Zea mays Glu1 with exchanged domain 481-490 of Sorghum Dhr1)) [Cicek 2000]; 0.35 mM for 4-nitrophenyl beta-D-glucopyranoside (pH 5.8, 25°C, mutant Chim15 (chimeric construct: parental Zea mays Glu1 with exchanged domain 496-518 of Sorghum Dhr1)) [Cicek 2000]; 0.35 mM for 4-nitrophenyl beta-D-glucopyranoside (pH 5.8, 25°C, mutant Chim22 (chimeric construct: parental Zea mays Glu1 with exchanged domain 481-490 of Sorghum Dhr1)) [Cicek 2000]; 0.36 mM for Dhurrin (pH 5.8, 37°C, mutant Chim2 (chimeric construct: parental Zea mays Glu1 with exchanged domain 466-518 of Sorghum Dhr1)) [Cicek 2000]; 0.36 mM for 4-nitrophenyl beta-D-glucopyranoside (pH 5.8, 25°C, mutant Chim21 (chimeric construct: parental Zea mays Glu1 with exchanged domain 466-473 of Sorghum Dhr1)) [Cicek 2000]
KM in Zea mays: 0.38 mM for 4-nitrophenyl beta-D-glucopyranoside (pH 5.8, 25°C, wild-type) [Cicek 2000]; 0.39 mM for 4-nitrophenyl beta-D-glucopyranoside (pH 5.8, 25°C, mutant Chim2 (chimeric construct: parental Zea mays Glu1 with exchanged domain 466-518 of Sorghum Dhr1)) [Cicek 2000]; 0.42 mM for 4-nitrophenyl beta-D-glucopyranoside (pH 5.8, 25°C, mutant Chim16 (chimeric construct: parental Zea mays Glu1 with exchanged domain 466-495 of Sorghum Dhr1)) [Cicek 2000]; 0.51 mM for Dhurrin (pH 5.8, 37°C, mutant Chim15 (chimeric construct: parental Zea mays Glu1 with exchanged domain 496-518 of Sorghum Dhr1)) [Cicek 2000]; 1.02 mM for 2-nitrophenyl beta-D-glucopyranoside (pH 5.8, 25°C, mutant Chim22 (chimeric construct: parental Zea mays Glu1 with exchanged domain 481-490 of Sorghum Dhr1)) [Cicek 2000]; 1.23 mM for 2-nitrophenyl beta-D-glucopyranoside (pH 5.8, 25°C, mutant Chim16 (chimeric construct: parental Zea mays Glu1 with exchanged domain 466-495 of Sorghum Dhr1)) [Cicek 2000]; 1.3 mM for 2-nitrophenyl beta-D-glucopyranoside (pH 5.8, 25°C, wild-type) [Cicek 2000]; 1.36 mM for 2-nitrophenyl beta-D-glucopyranoside (pH 5.8, 25°C, mutant Chim2 (chimeric construct: parental Zea mays Glu1 with exchanged domain 466-518 of Sorghum Dhr1)) [Cicek 2000]; 1.39 mM for 2-nitrophenyl beta-D-glucopyranoside (pH 5.8, 25°C, mutant Chim15 (chimeric construct: parental Zea mays Glu1 with exchanged domain 496-518 of Sorghum Dhr1)) [Cicek 2000]; 1.4 mM for 2-nitrophenyl beta-D-glucopyranoside (pH 5.8, 25°C, mutant Chim21 (chimeric construct: parental Zea mays Glu1 with exchanged domain 466-473 of Sorghum Dhr1)) [Cicek 2000]; 0.031 mM for Dhurrin (pH 5.8, 37°C, mutant F205L) [Verdoucq 2003]; 0.047 mM for Dhurrin (pH 5.8, 37°C, mutant Y473F) [Verdoucq 2003]; 0.058 mM for Dhurrin (pH 5.8, 37°C, mutant F198V/F205L/P377A) [Verdoucq 2003]; 0.065 mM for Dhurrin (pH 5.8, 37°C, mutant F466S/A467S) [Verdoucq 2003]; 0.066 mM for Dhurrin (pH 5.8, 37°C, mutant M263F) [Verdoucq 2003]; 0.076 mM for Dhurrin (pH 5.8, 37°C, chimeric mutant (Chim21) bearing a C-terminal octapeptide (466-477) exchanged with the homologous octapeptide of Sorghum Dhr1) [Verdoucq 2003]; 0.092 mM for Dhurrin (pH 5.8, 37°C, mutant F466S) [Verdoucq 2003]; 0.101 mM for Dhurrin (pH 5.8, 37°C, chimeric mutant (Chim16) bearing a C-terminal octapeptide (466-477) exchanged with the homologous octapeptide of Sorghum Dhr1 (with an extra 22 amino acids substitution)) [Verdoucq 2003]; 0.16 mM for 4-methylumbelliferyl beta-D-glucopyranoside (pH 5.8, 37°C, mutant P377A) [Verdoucq 2003]
KM in Zea mays: 0.23 mM for 4-methylumbelliferyl beta-D-glucopyranoside (pH 5.8, 37°C, mutant F198V) [Verdoucq 2003]; 0.33 mM for 4-methylumbelliferyl beta-D-glucopyranoside (pH 5.8, 37°C, mutant F198V/F205L/P377A) [Verdoucq 2003]; 0.37 mM for 4-methylumbelliferyl beta-D-glucopyranoside (pH 5.8, 37°C, wild-type) [Verdoucq 2003]; 0.395 mM for 4-methylumbelliferyl beta-D-glucopyranoside (pH 5.8, 37°C, mutant F205L) [Verdoucq 2003]; 0.41 mM for 4-nitrophenyl beta-D-glucopyranoside (pH 5.8, 37°C, mutant M263F) [Verdoucq 2003]; 0.42 mM for 4-methylumbelliferyl beta-D-glucopyranoside (pH 5.8, 37°C, mutant D261N) [Verdoucq 2003]; 0.43 mM for 4-methylumbelliferyl beta-D-glucopyranoside (pH 5.8, 37°C, mutant M263F) [Verdoucq 2003]; 0.45 mM for 4-nitrophenyl beta-D-glucopyranoside (pH 5.8, 37°C, mutant P377A) [Verdoucq 2003]; 0.49 mM for 4-methylumbelliferyl beta-D-glucopyranoside (pH 5.8, 37°C, mutant F466S) [Verdoucq 2003]; 0.55 mM for 4-methylumbelliferyl beta-D-glucopyranoside (pH 5.8, 37°C, mutant Y473F) [Verdoucq 2003]; 0.625 mM for 4-nitrophenyl beta-D-glucopyranoside (pH 5.8, 37°C, mutant F205L) [Verdoucq 2003]; 0.64 mM for 4-nitrophenyl beta-D-glucopyranoside (pH 5.8, 37°C, wild-type) [Verdoucq 2003]; 0.76 mM for 4-methylumbelliferyl beta-D-glucopyranoside (pH 5.8, 37°C, mutant F466S/A467S) [Verdoucq 2003]; 0.9 mM for 4-nitrophenyl beta-D-glucopyranoside (pH 5.8, 37°C, mutant D261N) [Verdoucq 2003]; 0.94 mM for 4-nitrophenyl beta-D-glucopyranoside (pH 5.8, 37°C, mutant F198V/F205L/P377A) [Verdoucq 2003]; 1.04 mM for 4-nitrophenyl beta-D-glucopyranoside (pH 5.8, 37°C, mutant Y473F) [Verdoucq 2003]; 1.06 mM for 4-nitrophenyl beta-D-glucopyranoside (pH 5.8, 37°C, mutant F466S) [Verdoucq 2003]; 1.15 mM for 4-nitrophenyl beta-D-glucopyranoside (pH 5.8, 37°C, mutant F466S/A467S) [Verdoucq 2003]; 1.21 mM for 2-nitrophenyl beta-D-glucopyranoside (pH 5.8, 37°C, mutant M263F) [Verdoucq 2003]; 1.22 mM for 2-nitrophenyl beta-D-glucopyranoside (pH 5.8, 37°C, mutant F198V) [Verdoucq 2003]; 1.24 mM for 2-nitrophenyl beta-D-glucopyranoside (pH 5.8, 37°C, mutant P377A) [Verdoucq 2003]; 1.65 mM for 2-nitrophenyl beta-D-glucopyranoside (pH 5.8, 37°C, wild-type) [Verdoucq 2003]; 1.7 mM for 2-nitrophenyl beta-D-glucopyranoside (pH 5.8, 37°C, mutant D261N) [Verdoucq 2003]; 1.85 mM for 2-nitrophenyl beta-D-glucopyranoside (pH 5.8, 37°C, mutant Y473F) [Verdoucq 2003]; 1.86 mM for 2-nitrophenyl beta-D-glucopyranoside (pH 5.8, 37°C, mutant F205L) [Verdoucq 2003]; 1.87 mM for 2-nitrophenyl beta-D-glucopyranoside (pH 5.8, 37°C, mutant F466S) [Verdoucq 2003]
KM in Zea mays: 1.88 mM for 2-nitrophenyl beta-D-glucopyranoside (pH 5.8, 37°C, mutant F466S/A467S) [Verdoucq 2003]; 3.76 mM for 2-nitrophenyl beta-D-glucopyranoside (pH 5.8, 37°C, mutant F198V/F205L/P377A) [Verdoucq 2003]
kcat in Zea mays: 0.22 s-1 for 4-nitrophenyl-beta-D-glucoside (mutant F193A) [Dopitova 2008]; 0.22 s-1 for 4-methylumbelliferyl-beta-D-glucoside (mutant W373K) [Dopitova 2008]; 0.63 s-1 for 4-nitrophenyl-beta-D-glucoside (mutant W373K) [Dopitova 2008]; 1.29 s-1 for 4-methylumbelliferyl-beta-D-glucoside (mutant F193A) [Dopitova 2008]; 1.87 s-1 for 4-methylumbelliferyl-beta-D-glucoside (mutant F200K) [Dopitova 2008]; 2.43 s-1 for 4-nitrophenyl-beta-D-glucoside (mutant F200K) [Dopitova 2008]; 42.8 s-1 for 4-nitrophenyl-beta-D-glucoside (wild-type) [Dopitova 2008]; 49.27 s-1 for 4-nitrophenyl-beta-D-glucoside (mutant F461L) [Dopitova 2008]; 53.8 s-1 for 4-methylumbelliferyl-beta-D-glucoside (wild-type) [Dopitova 2008]; 70.88 s-1 for 4-methylumbelliferyl-beta-D-glucoside (mutant F461L) [Dopitova 2008]; 13.46 s-1 for Dhurrin (pH 5.8, 37°C, mutant Chim15 (chimeric construct: parental Zea mays Glu1 with exchanged domain 496-518 of Sorghum Dhr1)) [Cicek 2000]; 18.68 s-1 for Dhurrin (pH 5.8, 37°C, mutant Chim17 (chimeric construct: parental Sorghum Dhr1 with exchanged domain 462-508 of Zea mays)) [Cicek 2000]; 19.83 s-1 for 2-nitrophenyl beta-D-glucopyranoside (pH 5.8, 25°C, wild-type) [Cicek 2000]; 22.7 s-1 for Dhurrin (pH 5.8, 37°C, mutant Chim2 (chimeric construct: parental Zea mays Glu1 with exchanged domain 466-518 of Sorghum Dhr1)) [Cicek 2000]; 23.41 s-1 for Dhurrin (pH 5.8, 37°C, mutant Chim39 (chimeric construct: parental Sorghum Dhr1 with exchanged domain 466-492 of Zea mays)) [Cicek 2000]; 24.16 s-1 for 4-nitrophenyl beta-D-glucopyranoside (pH 5.8, 25°C, wild-type) [Cicek 2000]; 27.17 s-1 for Dhurrin (pH 5.8, 37°C, mutant Chim22 (chimeric construct: parental Zea mays Glu1 with exchanged domain 481-490 of Sorghum Dhr1)) [Cicek 2000]; 31.19 s-1 for 2-nitrophenyl beta-D-glucopyranoside (pH 5.8, 25°C, mutant Chim15 (chimeric construct: parental Zea mays Glu1 with exchanged domain 496-518 of Sorghum Dhr1)) [Cicek 2000]; 31.83 s-1 for Dhurrin (pH 5.8, 37°C, mutant Chim16 (chimeric construct: parental Zea mays Glu1 with exchanged domain 466-495 of Sorghum Dhr1)) [Cicek 2000]; 34.26 s-1 for 4-nitrophenyl beta-D-glucopyranoside (pH 5.8, 25°C, mutant Chim15 (chimeric construct: parental Zea mays Glu1 with exchanged domain 496-518 of Sorghum Dhr1)) [Cicek 2000]; 37.05 s-1 for 2-nitrophenyl beta-D-glucopyranoside (pH 5.8, 25°C, mutant Chim21 (chimeric construct: parental Zea mays Glu1 with exchanged domain 466-473 of Sorghum Dhr1)) [Cicek 2000]; 45.65 s-1 for 2-nitrophenyl beta-D-glucopyranoside (pH 5.8, 25°C, mutant Chim22 (chimeric construct: parental Zea mays Glu1 with exchanged domain 481-490 of Sorghum Dhr1)) [Cicek 2000]
kcat in Zea mays: 46.02 s-1 for Dhurrin (pH 5.8, 37°C, mutant Chim21 (chimeric construct: parental Zea mays Glu1 with exchanged domain 466-473 of Sorghum Dhr1)) [Cicek 2000]; 53.96 s-1 for Dhurrin (pH 5.8, 37°C, mutant Chim23 (chimeric construct: parental Sorghum Dhr1 with exchanged domain 492-508 of Zea mays)) [Cicek 2000]; 54.02 s-1 for 2-nitrophenyl beta-D-glucopyranoside (pH 5.8, 25°C, mutant Chim16 (chimeric construct: parental Zea mays Glu1 with exchanged domain 466-495 of Sorghum Dhr1)) [Cicek 2000]; 64.25 s-1 for 2-nitrophenyl beta-D-glucopyranoside (pH 5.8, 25°C, mutant Chim2 (chimeric construct: parental Zea mays Glu1 with exchanged domain 466-518 of Sorghum Dhr1)) [Cicek 2000]; 68.9 s-1 for 4-nitrophenyl beta-D-glucopyranoside (pH 5.8, 25°C, mutant Chim22 (chimeric construct: parental Zea mays Glu1 with exchanged domain 481-490 of Sorghum Dhr1)) [Cicek 2000]; 87.24 s-1 for 4-nitrophenyl beta-D-glucopyranoside (pH 5.8, 25°C, mutant Chim21 (chimeric construct: parental Zea mays Glu1 with exchanged domain 466-473 of Sorghum Dhr1)) [Cicek 2000]; 90.8 s-1 for 4-nitrophenyl beta-D-glucopyranoside (pH 5.8, 25°C, mutant Chim16 (chimeric construct: parental Zea mays Glu1 with exchanged domain 466-495 of Sorghum Dhr1)) [Cicek 2000]; 107.9 s-1 for 4-nitrophenyl beta-D-glucopyranoside (pH 5.8, 25°C, mutant Chim2 (chimeric construct: parental Zea mays Glu1 with exchanged domain 466-518 of Sorghum Dhr1)) [Cicek 2000]; 0.16 s-1 for Dhurrin (pH 5.8, 37°C, mutant F205L) [Verdoucq 2003]; 0.21 s-1 for Dhurrin (pH 5.8, 37°C, mutant M263F) [Verdoucq 2003]; 0.55 s-1 for Dhurrin (pH 5.8, 37°C, mutant F466S/A467S) [Verdoucq 2003]; 0.59 s-1 for Dhurrin (pH 5.8, 37°C, mutant F466S) [Verdoucq 2003]; 0.67 s-1 for 4-nitrophenyl beta-D-glucopyranoside (pH 5.8, 37°C, mutant F198V/F205L/P377A) [Verdoucq 2003]; 0.7 s-1 for Dhurrin (pH 5.8, 37°C, mutant F198V/F205L/P377A) [Verdoucq 2003]; 1.13 s-1 for Dhurrin (pH 5.8, 37°C, mutant Y473F) [Verdoucq 2003]; 1.32 s-1 for Dhurrin (pH 5.8, 37°C, chimeric mutant (Chim21) bearing a C-terminal octapeptide (466-477) exchanged with the homologous octapeptide of Sorghum Dhr1) [Verdoucq 2003]; 1.7 s-1 for 4-methylumbelliferyl beta-D-glucopyranoside (pH 5.8, 37°C, mutant F198V/F205L/P377A) [Verdoucq 2003]; 2.23 s-1 for Dhurrin (pH 5.8, 37°C, chimeric mutant (Chim16) bearing a C-terminal octapeptide (466-477) exchanged with the homologous octapeptide of Sorghum Dhr1 (with an extra 22 amino acids substitution)) [Verdoucq 2003]; 3.4 s-1 for 4-methylumbelliferyl beta-D-glucopyranoside (pH 5.8, 37°C, mutant F198V) [Verdoucq 2003]
kcat in Zea mays: 4.97 s-1 for 4-nitrophenyl beta-D-glucopyranoside (pH 5.8, 37°C, mutant D261N) [Verdoucq 2003]; 6.6 s-1 for 2-nitrophenyl beta-D-glucopyranoside (pH 5.8, 37°C, mutant F198V) [Verdoucq 2003]; 10.85 s-1 for 4-nitrophenyl beta-D-glucopyranoside (pH 5.8, 37°C, mutant P377A) [Verdoucq 2003]; 11.1 s-1 for 4-nitrophenyl beta-D-glucopyranoside (pH 5.8, 37°C, mutant M263F) [Verdoucq 2003]; 16.8 s-1 for 4-methylumbelliferyl beta-D-glucopyranoside (pH 5.8, 37°C, mutant P377A) [Verdoucq 2003]; 17.2 s-1 for 4-methylumbelliferyl beta-D-glucopyranoside (pH 5.8, 37°C, mutant D261N) [Verdoucq 2003]; 17.8 s-1 for 4-methylumbelliferyl beta-D-glucopyranoside (pH 5.8, 37°C, mutant M263F) [Verdoucq 2003]; 19.1 s-1 for 2-nitrophenyl beta-D-glucopyranoside (pH 5.8, 37°C, mutant F198V/F205L/P377A) [Verdoucq 2003]; 29.5 s-1 for 4-nitrophenyl beta-D-glucopyranoside (pH 5.8, 37°C, wild-type) [Verdoucq 2003]; 30.3 s-1 for 4-methylumbelliferyl beta-D-glucopyranoside (pH 5.8, 37°C, wild-type) [Verdoucq 2003]; 34.3 s-1 for 4-methylumbelliferyl beta-D-glucopyranoside (pH 5.8, 37°C, mutant F205L) [Verdoucq 2003]; 36.4 s-1 for 2-nitrophenyl beta-D-glucopyranoside (pH 5.8, 37°C, mutant D261N) [Verdoucq 2003]; 57.3 s-1 for 4-nitrophenyl beta-D-glucopyranoside (pH 5.8, 37°C, mutant F205L) [Verdoucq 2003]; 63.4 s-1 for 4-methylumbelliferyl beta-D-glucopyranoside (pH 5.8, 37°C, mutant Y473F) [Verdoucq 2003]; 74.4 s-1 for 2-nitrophenyl beta-D-glucopyranoside (pH 5.8, 37°C, mutant P377A) [Verdoucq 2003]; 87.2 s-1 for 4-methylumbelliferyl beta-D-glucopyranoside (pH 5.8, 37°C, mutant F466S/A467S) [Verdoucq 2003]; 97.9 s-1 for 4-methylumbelliferyl beta-D-glucopyranoside (pH 5.8, 37°C, mutant F466S) [Verdoucq 2003]; 100.7 s-1 for 4-nitrophenyl beta-D-glucopyranoside (pH 5.8, 37°C, mutant F466S) [Verdoucq 2003]; 118.5 s-1 for 4-nitrophenyl beta-D-glucopyranoside (pH 5.8, 37°C, mutant F466S/A467S) [Verdoucq 2003]; 121.5 s-1 for 2-nitrophenyl beta-D-glucopyranoside (pH 5.8, 37°C, wild-type) [Verdoucq 2003]; 137.3 s-1 for 2-nitrophenyl beta-D-glucopyranoside (pH 5.8, 37°C, mutant F205L) [Verdoucq 2003]; 143.8 s-1 for 2-nitrophenyl beta-D-glucopyranoside (pH 5.8, 37°C, mutant M263F) [Verdoucq 2003]; 163.8 s-1 for 4-nitrophenyl beta-D-glucopyranoside (pH 5.8, 37°C, mutant Y473F) [Verdoucq 2003]; 172.4 s-1 for 2-nitrophenyl beta-D-glucopyranoside (pH 5.8, 37°C, mutant F466S) [Verdoucq 2003]; 177.1 s-1 for 2-nitrophenyl beta-D-glucopyranoside (pH 5.8, 37°C, mutant F466S/A467S) [Verdoucq 2003]
kcat in Zea mays: 353.2 s-1 for 2-nitrophenyl beta-D-glucopyranoside (pH 5.8, 37°C, mutant Y473F) [Verdoucq 2003]
kcat/KM in Zea mays: 15.25 mM-1 s-1 for 2-nitrophenyl beta-D-glucopyranoside (pH 5.8, 25°C, wild-type) [Cicek 2000]; 22.43 mM-1 s-1 for 2-nitrophenyl beta-D-glucopyranoside (pH 5.8, 25°C, mutant Chim15 (chimeric construct: parental Zea mays Glu1 with exchanged domain 496-518 of Sorghum Dhr1)) [Cicek 2000]; 26.1 mM-1 s-1 for Dhurrin (pH 5.8, 37°C, mutant Chim15 (chimeric construct: parental Zea mays Glu1 with exchanged domain 496-518 of Sorghum Dhr1)) [Cicek 2000]; 26.46 mM-1 s-1 for 2-nitrophenyl beta-D-glucopyranoside (pH 5.8, 25°C, mutant Chim21 (chimeric construct: parental Zea mays Glu1 with exchanged domain 466-473 of Sorghum Dhr1)) [Cicek 2000]; 43.91 mM-1 s-1 for 2-nitrophenyl beta-D-glucopyranoside (pH 5.8, 25°C, mutant Chim16 (chimeric construct: parental Zea mays Glu1 with exchanged domain 466-495 of Sorghum Dhr1)) [Cicek 2000]; 44.75 mM-1 s-1 for 2-nitrophenyl beta-D-glucopyranoside (pH 5.8, 25°C, mutant Chim22 (chimeric construct: parental Zea mays Glu1 with exchanged domain 481-490 of Sorghum Dhr1)) [Cicek 2000]; 47.24 mM-1 s-1 for 2-nitrophenyl beta-D-glucopyranoside (pH 5.8, 25°C, mutant Chim2 (chimeric construct: parental Zea mays Glu1 with exchanged domain 466-518 of Sorghum Dhr1)) [Cicek 2000]; 62.4 mM-1 s-1 for Dhurrin (pH 5.8, 37°C, mutant Chim2 (chimeric construct: parental Zea mays Glu1 with exchanged domain 466-518 of Sorghum Dhr1)) [Cicek 2000]; 63.57 mM-1 s-1 for 4-nitrophenyl beta-D-glucopyranoside (pH 5.8, 25°C, wild-type) [Cicek 2000]; 97.88 mM-1 s-1 for 4-nitrophenyl beta-D-glucopyranoside (pH 5.8, 25°C, mutant Chim15 (chimeric construct: parental Zea mays Glu1 with exchanged domain 496-518 of Sorghum Dhr1)) [Cicek 2000]; 124 mM-1 s-1 for Dhurrin (pH 5.8, 37°C, mutant Chim17 (chimeric construct: parental Sorghum Dhr1 with exchanged domain 462-508 of Zea mays)) [Cicek 2000]; 150 mM-1 s-1 for Dhurrin (pH 5.8, 37°C, mutant Chim22 (chimeric construct: parental Zea mays Glu1 with exchanged domain 481-490 of Sorghum Dhr1)) [Cicek 2000]; 195 mM-1 s-1 for Dhurrin (pH 5.8, 37°C, mutant Chim39 (chimeric construct: parental Sorghum Dhr1 with exchanged domain 466-492 of Zea mays)) [Cicek 2000]; 196.4 mM-1 s-1 for 4-nitrophenyl beta-D-glucopyranoside (pH 5.8, 25°C, mutant Chim22 (chimeric construct: parental Zea mays Glu1 with exchanged domain 481-490 of Sorghum Dhr1)) [Cicek 2000]; 216.4 mM-1 s-1 for 4-nitrophenyl beta-D-glucopyranoside (pH 5.8, 25°C, mutant Chim16 (chimeric construct: parental Zea mays Glu1 with exchanged domain 466-495 of Sorghum Dhr1)) [Cicek 2000]
kcat/KM in Zea mays: 242.6 mM-1 s-1 for 4-nitrophenyl beta-D-glucopyranoside (pH 5.8, 25°C, mutant Chim21 (chimeric construct: parental Zea mays Glu1 with exchanged domain 466-473 of Sorghum Dhr1)) [Cicek 2000]; 276.7 mM-1 s-1 for 4-nitrophenyl beta-D-glucopyranoside (pH 5.8, 25°C, mutant Chim2 (chimeric construct: parental Zea mays Glu1 with exchanged domain 466-518 of Sorghum Dhr1)) [Cicek 2000]; 303.1 mM-1 s-1 for Dhurrin (pH 5.8, 37°C, mutant Chim16 (chimeric construct: parental Zea mays Glu1 with exchanged domain 466-495 of Sorghum Dhr1)) [Cicek 2000]; 494.8 mM-1 s-1 for Dhurrin (pH 5.8, 37°C, mutant Chim21 (chimeric construct: parental Zea mays Glu1 with exchanged domain 466-473 of Sorghum Dhr1)) [Cicek 2000]; 1349 mM-1 s-1 for Dhurrin (pH 5.8, 37°C, mutant Chim23 (chimeric construct: parental Sorghum Dhr1 with exchanged domain 492-508 of Zea mays)) [Cicek 2000]
Specific activity in Zea mays: 5.4 µmol/min/mg [Feldwisch 1994]; 13.5 µmol/min/mg (purified enzyme) [Han 2008]
Localisation in Zea mays: membrane [Feldwisch 1994]
Source tissue in Zea mays: coleoptile [Feldwisch 1994]
Variants in Zea mays: E191D (substrate binding structure analysis from crystal structure) [Verdoucq 2004]; E191D/F198V (inactive mutant, F198 substitution causes a rearrangement of residues F205, F466, and E464 involved in aglycone binding) [Verdoucq 2004]; K81E (mutant not able to bind chimeric lectin beta-glucosidase aggregating factor) [Yu 2009]; mutations in within residues S1 to T29 show no effect on binding of chimeric lectin beta-glucosidase aggregating factor [Yu 2009]; N481E (mutant with lowered affinity to cimeric lectin beta-glucosidase aggregating factor) [Yu 2009]; T82Y (mutant not able to bind chimeric lectin beta-glucosidase aggregating factor) [Yu 2009]; F193A (increase in affinity for a small polar aglycone, deep decrease in kcat value. 7.8% of wild-type activity for substrate 4-nitrophenyl-beta-D-glucoside, 3% for substrate 4-methylumbelliferyl-beta-D-glucoside, respectively) [Dopitova 2008]; F193A/F200K/W373K/F461L (almost complete loss of catalytic activity, extensive alterations in strucutre) [Dopitova 2008]; F200K (1.1% of wild-type activity for substrate 4-nitrophenyl-beta-D-glucoside, 0.3% for substrate 4-methylumbelliferyl-beta-D-glucoside, respectively) [Dopitova 2008]; F461L (120% of wild-type activity for substrate 4-nitrophenyl-beta-D-glucoside, 119% for substrate 4-methylumbelliferyl-beta-D-glucoside, respectively) [Dopitova 2008]; W373K (large decrease in kcat value. 0.5% of wild-type activity for substrate 4-nitrophenyl-beta-D-glucoside, 0.04% for substrate 4-methylumbelliferyl-beta-D-glucoside, respectively) [Dopitova 2008]; to study the mechanism of substrate specificity further, eight chimeric beta-glucosidases are constructed by replacing peptide sequences within the C-terminal region of Zea mays Glu1 with the homologous peptide sequences of Sorghum Dhr1 or vice versa. Replacing the peptide 466FAGFTERY473 of Zea mays Glu1 with the homologous peptide 462SSGYTERF469 of Sorghum Dhr1 or replacing the peptide 481NNNCTRYMKE490 in Glu1 with the homologous peptide 477ENGCERTMKR486 of Dhr1 is sufficient to confer to Zea mays Glu1 the ability to hydrolyze dhurrin [Cicek 2000]; D261N (the D261N substitution leads to a drastic decrease in relative efficiency of ZmGlu1 on all substrates tested, but little effect on the Km) [Verdoucq 2003]; F198V (mutant shows drastic effect on catalytic efficacy, kcat is reduced by 90% for hydrolysis of 4-methylumbelliferyl beta-D-glucopyranoside compared to wild-type. Mutant is unable to hydrolyze 4-nitrophenyl beta-D-glucopyranoside. Only negligible activity toward substrate 2-nitrophenyl beta-D-glucopyranoside compared to wild-type) [Verdoucq 2003]
Variants in Zea mays: F198V/F205L/P377A (mutant shows a drastic reduced relative efficacy for all test substrated due to a decreased turnover) [Verdoucq 2003]; F205L (Mutant shows similar relative efficacy compared to wild-type toward all substrates tested. Mutant shows no significant effect on hydrolysis of 4-nitrophenyl beta-D-glucopyranoside other than doubling the kcat value compared to wild-type) [Verdoucq 2003]; F466S (mutant exhibits a marked increase in relative efficiency in comparison to wild-type ZmGlu1 on all substrates tested (from 28 to 123%), because of increased substrate turnover. Mutant has little effect on dhurrin hydrolysis compared to wild-type (3% of relative efficacy compared to Sorghum Dhr1)) [Verdoucq 2003]; F466S/A467S (the A467S substitution in ZmGlu1 has no detectable effect on substrate specificity and catalytic efficiency in the case of 4-nitrophenyl beta-D-glucopyranoside or 2-nitrophenyl beta-D-glucopyranoside hydrolysis, and only a lower Km is obtained for 4-methylumbelliferyl beta-D-glucuronide compared to mutant F466S. Mutant has little effect on dhurrin hydrolysis compared to wild-type (3% of relative efficacy compared to Sorghum Dhr1)) [Verdoucq 2003]; M263F (mutant shows reduced relative efficacy by 40 to 50% on 4-nitrophenyl beta-D-glucopyranoside and 4-methylumbelliferyl beta-D-glucopyranoside whereas it shows an increase of about 60% relative efficacy on 2-nitrophenyl beta-D-glucopyranoside compared to wild-type) [Verdoucq 2003]; creation of chimeric mutants (Chim21 and Chim16) which are produced by reciprocal domain-swapping between ZmGlu1 and (Sorghum) SbDhr1: ZmGlu1 hydrolyzes dhurrin with a lower catalytic efficiency only when a C-terminal octapeptide 466-477 is exchanged with the homologous octapeptide of SorghumDhr1 (462-469). This peptide substitution leading to amino acid substitutions at four sites is found in Chim21 and Chim16 (with an extra 22 amino acids substitution) enables ZmGlu1 to hydrolyze dhurrin with less than 10% of the relative efficiency of SorghumDhr1 (7.4% for Chim21 and 9.5% for Chim16) [Verdoucq 2003]; P377A (P377A mutation leads to changes (decreases) in both kcat and Km for all substrated with no decrease in the overall relative efficiency) [Verdoucq 2003]; Y473F (kcat is increased by 110% to 450% depending on the substrate tested. Enhanced turnover is compensated by a slight increase in Km of this mutant giving a 40% to 250% (depending on the substrate tested) better relative efficacy over the wild-type enzyme. Mutation leads to a significant effect towards dhurrin hydrolysis (10% relative efficacy as compared to Sorghum Dhr1)) [Verdoucq 2003]
Subunits in Zea mays: monomer (1 * 62400, SDS-PAGE) [Han 2008]; capillary LCESI/MS peptide sequence determination and protein identification [Han 2008]; enzyme specifically interacts with chimeric lectin beta-glucosidase aggregating factor resulting in high molecular weight complexes [Yu 2009]; homodimer (crystal structure) [Verdoucq 2003]
Molecular weight in Zea mays: 60000 Da (SDS-PAGE) [Feldwisch 1994]; 62400 Da (native PAGE) [Han 2008]
pH optimum in Zea mays: 5 [Feldwisch 1994]; 4.8 [Han 2008]; 5.8 (assay at) [Cicek 2000, Verdoucq 2003]
pH range in Zea mays: 3.6-6 [Han 2008]
Temperature optimum in Zea mays: 37 °C [Han 2008]; 25 °C (assay at 25°C, substrates: 2-nitrophenyl beta-D-glucopyranoside and 4-nitrophenyl beta-D-glucopyranoside) [Cicek 2000]; 37 °C (assay at 37°C, substrates: dhurrin and DIMBOA-glucose) [Cicek 2000]; 37 °C (assay at) [Verdoucq 2003]
Temperature range in Zea mays: 20-60 °C [Han 2008]
Thermal stability in Zea mays: 30-40 °C (stable within this range, rapid decrease in activity below 30°C and above 40°C) [Han 2008]
Crystal structure in Zea mays: purified recombinant Glu1 mutant E191D in complex with cyclic inhibitor glucoetrazole, the crystallization solution is miced with 0.005 ml glycerol and 0.003 ml of inhibitor solution, X-ray diffraction structure determination and analysis at 1.95 A resolution [Verdoucq 2004]; crystal structure of mutant E191D,F198V is determined at 1.9 A resolution in complex with DIMBOA-glucoside [Verdoucq 2003]
Cloning in Zea mays: expressed in Escherichia coli as a His-tagged fusion protein [Cicek 2000, Verdoucq 2003]
Purification in Zea mays: partial [Feldwisch 1994]; native enzyme 45fold to homogeneity by ammonium sulfate fractionation, ion exchange chromatography, and gel filtration [Han 2008]; using Ni-NTA chromatography [Cicek 2000, Verdoucq 2003]
Application in Zea mays: industry (application in simultaneous saccharification and fermentation, evaluation of the suitability of plant glycosyl hydrolases in lignocellulose conversion) [Han 2008]
Names used in Zea mays: Glu1 [Verdoucq 2004, Yu 2009]; salicinase [Han 2008]; ZM-p60.1 [Dopitova 2008]; ZmGlu1 [Cicek 2000, Verdoucq 2003]

References:
[Feldwisch 1994] Feldwisch, J.; Vente, A.; Zettl, R.; Bako, L.; Campos, N.; Palme, K. Characterization of two membrane-associated beta-glucosidases from maize (Zea mays L.) coleoptiles (1994), Biochem. J., 302, 15-21.
[Verdoucq 2004] Verdoucq, L.; Moriniere, J.; Bevan, D.R.; Esen, A.; Vasella, A.; Henrissat, B.; Czjze, M. Structural determinants of substrate specificity in family 1 beta-glucosidases: novel insights from the crystal structure of sorghum dhurrinase-1, a plant beta-glucosidase with strict specificity, in complex with its natural substrate (2004), J. Biol. Chem., 279, 31796-31803.
[Han 2008] Han, Y.; Chen, H. Characterization of beta-glucosidase from corn stover and its application in simultaneous saccharification and fermentation (2008), Biores. Technol., 99, 6081-6087.
[Yu 2009] Yu, H.Y.; Kittur, F.S.; Bevan, D.R.; Esen, A. Lysine-81 and threonine-82 on maize beta-glucosidase isozyme Glu1 are the key amino acids involved in beta-glucosidase aggregating factor binding (dagger) (2009), Biochemistry, 48, 2924-2932.
[Dopitova 2008] Dopitova, R.; Mazura, P.; Janda, L.; Chaloupkova, R.; Jerabek, P.; Damborsky, J.; Filipi, T.; Kiran, N.S.; Brzobohaty, B. Functional analysis of the aglycone-binding site of the maize beta-glucosidase Zm-p60.1 (2008), FEBS J., 275, 6123-6135.
[Cicek 2000] Cicek, M.; Blanchard, D.; Bevan, D.R.; Esen, A. The aglycone specificity-determining sites are different in 2, 4-dihydroxy-7-methoxy-1,4-benzoxazin-3-one (DIMBOA)-glucosidase (Maize beta -glucosidase) and dhurrinase (Sorghum beta -glucosidase) (2000), J. Biol. Chem., 275, 20002-20011.
[Verdoucq 2003] Verdoucq, L.; Czjzek, M.; Moriniere, J.; Bevan, D.R.; Esen, A. Mutational and structural analysis of aglycone specificity in maize and sorghum beta-glucosidases (2003), J. Biol. Chem., 278, 25055-25062.